Organism: Homo sapiens
General function: Involved in structural constituent of ribosome
Domains: Ribosomal_L29e (PF01779)

## Associated metabolites
Heparin

## Gene Ontology
Component: ribosome; ribonucleoprotein complex; cell part; macromolecular complex; intracellular
Function: structural constituent of ribosome; structural molecule activity
Process: translation; cellular macromolecule biosynthetic process; macromolecule biosynthetic process; biosynthetic process; metabolic process

## References
PMID 14702039, PMID 15489334, PMID 19608861, PMID 17287340, PMID 17370265, PMID 19007248, PMID 8597591, PMID 8662616, PMID 12962325

Protein: 60S ribosomal protein L29 (gene RPL29, UniProt P47914, HMDBP10728, locus 3p21.3-p21.2); also called Cell surface heparin-binding protein HIP